RHEA:32603: (6E)-8-hydroxygeraniol + NADP(+) = (6E)-8-oxogeraniol + NADPH + H(+)

Left side:
- (6E)-8-hydroxygeraniol: CHEBI:64235; formula C10H18O2, charge 0; SMILES C/C(=C\CC/C(C)=C/CO)CO
- NADP(+) [NADP(3−)]: CHEBI:58349; formula C21H25N7O17P3, charge -3; SMILES NC(=O)c1ccc[n+]([C@@H]2O[C@H](COP(=O)([O-])OP(=O)([O-])OC[C@H]3O[C@@H](n4cnc5c(N)ncnc54)[C@H](OP(=O)([O-])[O-])[C@@H]3O)[C@@H](O)[C@H]2O)c1
Right side:
- (6E)-8-oxogeraniol: CHEBI:64236; formula C10H16O2, charge 0; SMILES C/C(C=O)=C\CC/C(C)=C/CO
- NADPH [NADPH(4−)]: CHEBI:57783; formula C21H26N7O17P3, charge -4; SMILES NC(=O)C1=CN([C@@H]2O[C@H](COP(=O)([O-])OP(=O)([O-])OC[C@H]3O[C@@H](n4cnc5c(N)ncnc54)[C@H](OP(=O)([O-])[O-])[C@@H]3O)[C@@H](O)[C@H]2O)C=CC1
- H(+) [hydron]: CHEBI:15378; formula H, charge 1; SMILES [H+]
Reaction SMILES (left to right): C/C(=C\CC/C(C)=C/CO)CO.NC(=O)C1=CC=C[N+]([C@@H]2O[C@H](COP(=O)([O-])OP(=O)([O-])OC[C@H]3O[C@@H](N4C=NC5=C4N=CN=C5N)[C@H](OP(=O)([O-])[O-])[C@@H]3O)[C@@H](O)[C@H]2O)=C1>>C/C(C=O)=C\CC/C(C)=C/CO.NC(=O)C1=CN([C@@H]2O[C@H](COP(=O)([O-])OP(=O)([O-])OC[C@H]3O[C@@H](N4C=NC5=C4N=CN=C5N)[C@H](OP(=O)([O-])[O-])[C@@H]3O)[C@@H](O)[C@H]2O)C=CC1.[H+]
Status: approved, chemically balanced.
Cross-references: KEGG R09928; MetaCyc RXN-9368
Comment: Published in: "Characterization and cloning of 10-hydroxygeraniol oxidoreductase." Teoh K.H., Gorman E.B., McKnight T.D. (In) Proceedings of Plant Biology '2000: The annual meeting of the American Society of Plant Physiologists, pp.abstract#272:0-0, San Diego (2000). RHEA:32603 part of RHEA:32659.

Literature: PMID:1864846, PMID:7726550
